propane degradation I

4 reactions in ModelSEED biochemistry, ordered through shared intermediates.

1. propane,NADH:oxygen oxidoreductase (rxn40441): NADH + O2 + H+ + Propane => H2O + NAD + 2-Propanol. EC 1.14.13.227
2. propan-2-ol:NAD+ oxidoreductase (rxn40442): NAD + 2-Propanol <=> NADH + H+ + Acetone. EC 1.1.1.M22; dG'0 0.8 +/- 0.7 kcal/mol (openTECR)
3. acetone,NADPH:oxygen oxidoreductase (rxn40443): NADPH + O2 + H+ + Acetone => H2O + NADP + Devoton. EC 1.14.13.226
4. methyl-acetate acetylhydrolase (rxn40444): H2O + Devoton => Acetate + H+ + Methanol. EC 3.1.1.M3

Classes: Propane Degradation; Carbohydrate Degradation; Degradation/Utilization/Assimilation